Candidate Homo sapiens genes, from OCR of the figure and alias matching: GSR, GPX4, NCOA4

Caption: Signaling pathway of ferroptosis. Ferric iron is transferred into cells by TfR1, then converted to ferrous iron and released to the cytoplasm by STEAP3 and DMT1. Elevated labile iron pool catalyzes formation of phospholipid hydroperoxides via Fenton reaction. Free cytosolic PUFAs are converted to PUFA-PLs with catalyzation by ACSL4 and LPCAT3, then PUFA-PLs are oxidized by lipoxygenase 12/15, contributing to the accumulation of phospholipid hydroperoxides. Mitochondrial dysfunction results in increased ROS production, which may also contribute to lipid peroxidation. Cystine uptake through system xc- is used for synthesis of GSH. Moreover, FSP1/CoQ10 and GCH1/BH4/BH2 are two parallel GPX4-independent pathways in suppression of ferroptosis. TfR1, transferrin receptor 1; DMT1, divalent metal transporter 1; NCOA4, nuclear receptor coactivator 4; PUFA, polyunsaturated fatty acid; ACSL4, acyl-CoA synthetase long-chain family member 4; LPCAT3, lysophosphatidylcholine acyltransferase 3; GSH, glutathione; FSP1, ferroptosis suppressor protein 1; GCH-1, guanosine triphosphate cyclohydrolase 1; BH4, tetrahydrobiopterin; BH2, dihydrobiopterin; PL, phospholipid; GSR, glutathione disulfide reductase; GSSG, glutathione oxidized; ROS, reactive oxygen species; GPX4, GSH peroxidase 4; CoQ10H2, reduced coenzyme Q10; ETC, electron transport chain
Paper: Ferroptosis: A potential therapeutic target in autoimmune disease (Review). Liang Shen, et al. Exp Ther Med. 2023 Aug;26(2). PMC10318600, F1
Pathway figure: Signaling pathway of ferroptosis
